Organism: Homo sapiens

Receptors in cell-cell communication lists:
1. [this ligand] (Protocadherin gamma-A2): listed by CellChatDB v2, ConnectomeDB2025; PCDH signalling; cell-cell contact; inferred from the human pair; PMID 35253643, 32694982, 25171406

Ligand: PCDHGA2
Protein name: Protocadherin gamma-A2